R,R-threo-hydrobupropion (cpd24413) in ModelSEED biochemistry

formula C13H21ClNO, charge 1, mass 241.0; SMILES C[C@@H]([NH2+]C(C)(C)C)[C@H](O)c1cccc(Cl)c1; InChIKey NDPTTXIBLSWNSF-SKDRFNHKSA-O

Synonyms: threohydrobupropion

MetaCyc CPD-3484

Consumed in:
- R,R-threo-hydrobupropion => 2 H+ + Bupropion (rxn26842)
- Acceptor + R,R-threo-hydrobupropion <=> Bupropion + Donor-H2 (rxn41119)